Lacto-N-neotetraose biosynthesis: steps and enzymes across species

Class: Glycan metabolism. Curated in 3 organisms.

Members:
- Lacto-N-neotetraose biosynthesis glycosyltransferase LgtB (EC 2.-.-.-), 3 proteins
- Lacto-N-neotetraose biosynthesis glycosyltransferase LgtE (EC 2.-.-.-), 2 proteins
